SynGO synapse annotation of Cdh9
GO-CAM causal activity model. Organism: Mus musculus.
Rationale: The work shows CDH-9 immunofluorescence in the proximity of synaptic processes. Transfected expression of a tagged version of the CDH-9 indicates a discrete localization of the recombinantly expressed product outside but close to synaptic cluster. Overall evidence suggest targeted expression. Figure 8 highlights shRNA knock down of the CDH-9 proteins exerts a disruption of synaptic structure supporting synaptic function of the protein as assessed by quantitative morphometric EM. 3/7/2017 Pim - Fig.5C shows the homophilic adhesive property of Cadh9 - This paper can be used to provide CC annotation for Cadh9 based on expression in DG and CA3 Neurons, the co-loc. with PSD-95 and VGlut1, and knowledge of homophilic interactions. Would you feel confident making annotations to "integral component of postsynaptic membrane (GO:0099055)" and "integral component of presynaptic membrane (GO:0099056)" terms?. Experimental description: Mouse in utero poratin are explicitly mentioned in the methods but the culture method cited in the supplementary indicates rats and methods and figures do not clarify this. 3/2/2017 Pim - Overexpressed protein is of mouse species. Literal "cDNA encoding the predicted full-length cadherin-9 gene described in GenBank NM_009869.1 was amplified from a P7 mouse hippocampal cDNA library."

Annotated activities:
1. activity of Cdh9 [cell-based assay, confocal microscopy, over expression analysis: PMID 21867881]
   occurs in: postsynaptic membrane (part of hippocampal mossy fiber to CA3 synapse) [PMID 21867881]

Gene products: Cdh9